Pathway figure: I-ASD p-proteome network analysis
Paper: PMC11003747
Candidate Homo sapiens genes, from OCR of the figure and alias matching: PALLD, THRAP3, RBMX, EIF3A, NES, RPS6, SRRM2, CDK12, PRPF40A, YBX1, BRD4, ZC3H18, MLST8, SOX5, RBM25, SMARCC1
